An enzyme class
Reactions measured:
- Queuine + tRNA guanine <-> Guanine + tRNA queuine
- Xanthine + tRNA guanine <-> Guanine + tRNA xanthine
- Hypoxanthine + tRNA guanine <-> Guanine + tRNA hypoxanthine

EC 2.4.2.29, tRNA-guanine transglycosylase (SABIO-RK enzyme)
Other names: tRNA-guanine:queuine tRNA-D-ribosyltransferase; guanine insertion enzyme; tRNA transglycosylase; Q-insertase; queuine transfer ribonucleate ribosyltransferase; transfer ribonucleate glycosyltransferase; tRNA guanine transglycosidase; guanine, queuine-tRNA transglycosylase; queuine tRNA-ribosyltransferase; TGT; [tRNA]-guanine:queuine tRNA-D-ribosyltransferase; transfer ribonucleic acid guanine transglycosylase
Class: Transferases > Glycosyltransferases > Pentosyltransferases